CAMKK1 (Homo sapiens): relations recorded in HumanCyc
These relations were computed from reaction records, so a cited paper may support only one of the underlying steps.

CAMKK1 catalyses a step that follows the step catalysed by OGA [PMID 11788610].